Curated chemical-gene interactions, Comparative Toxicogenomics Database
Organism: Rodentia

Effects on cell and tissue processes:
- the compound results in increased positive regulation of intracellular estrogen receptor signaling pathway, in Uterus (PMID 30192161)

Compound: Equilin (MeSH D004857)
